UBASH3B promotes tamoxifen resistance and could be negatively regulated by ESR1
UBASH3B promotes tamoxifen resistance and could be negatively regulated by ESR1. Ketao Jin, et al. Oncotarget. 2018 Feb 2;9(9):8326-8333. PMC5823602, F4

This graph shows that UBASH3B is negatively regulated by ER and Cisplatin and could promote breast cancer progression. TP53 mutation may also promote breast cancer progression by regulating UBASH3B expression.

Automatic matches of the figure's words to Homo sapiens gene names (unchecked): TP53, ESR1, UBASH3B
